CDP-diacylglycerol biosynthesis in Shewanella putrefaciens (strain CN-32 / ATCC BAA-453)

Class: Phospholipid metabolism

Sub-pathway: CDP-diacylglycerol from sn-glycerol 3-phosphate
Step 1 of 3: Glycerol-3-phosphate acyltransferase, gene plsB (Sputcn32_3779), UniProt A4YC03, EC 2.3.1.15
  sn-glycerol 3-phosphate + an acyl-CoA = a 1-acyl-sn-glycero-3-phosphate + CoA [RHEA:15325]
  Location: Cell inner membrane; Peripheral membrane protein; Cytoplasmic side
  Evidence for the pathway: by sequence model
